Relations of Homo sapiens ZNF221 in Comparative Toxicogenomics Database, through Pathway Commons
This database curates links between chemicals and genes. Its gene-to-gene pairs are inferred by rule, often only because both genes are linked to the same chemical, so the cited papers may not show a direct effect.

ZNF221 is affected by CGP 52608 [PMID 28238834]; CH-223191 [PMID 28655636]; acrylamide [PMID 32763439]; butanal [PMID 26079696]; leflunomide [PMID 28988120]; silicon dioxide [PMID 34973136]; urethane [PMID 28818685].
ZNF221 is in a complex with RORA.